Pyridoxal 5'-phosphate salvage in Ehrlichia chaffeensis (strain ATCC CRL-10679 / Arkansas)

Class: Cofactor metabolism

Sub-pathway: pyridoxal 5'-phosphate from pyridoxamine 5'-phosphate
Step 1 of 1: Pyridoxine/pyridoxamine 5'-phosphate oxidase, gene pdxH (ECH_0931), UniProt Q2GFR2, EC 1.4.3.5
  pyridoxamine 5'-phosphate + O2 + H2O = pyridoxal 5'-phosphate + H2O2 + NH4(+) [RHEA:15817]
  pyridoxine 5'-phosphate + O2 = pyridoxal 5'-phosphate + H2O2 [RHEA:15149]
  Cofactors: FMN
  Evidence for the pathway: by sequence model

Sub-pathway: pyridoxal 5'-phosphate from pyridoxine 5'-phosphate
Step 1 of 1: Pyridoxine/pyridoxamine 5'-phosphate oxidase, gene pdxH (ECH_0931), UniProt Q2GFR2, EC 1.4.3.5
  pyridoxamine 5'-phosphate + O2 + H2O = pyridoxal 5'-phosphate + H2O2 + NH4(+) [RHEA:15817]
  pyridoxine 5'-phosphate + O2 = pyridoxal 5'-phosphate + H2O2 [RHEA:15149]
  Cofactors: FMN
  Evidence for the pathway: by sequence model
